EN2 (engrailed homeobox 2)
Signalling relations curated in SPIKE. Organism: Homo sapiens.

Interacts with: FOXA2 [PMID 12642491]